# SprP (sprP, PA1242)

Organism: Pseudomonas aeruginosa PAO1
General function: negative regulation of secondary metabolite biosynthetic process, negative regulation of single-species biofilm formation on inanimate substrate, bacterial-type flagellum-dependent swarming motility, type IV pilus-dependent motility, bacterial-type flagellum-dependent swimming motility, proteolysis
Specific function: serine-type endopeptidase activity, peptidase activity